General overview of the WNT signaling pathway
miRNA on the Battlefield of Cancer: Significance in Cancer Stem Cells, WNT Pathway, and Treatment. Lekha Bhagtaney, et al. Cancers (Basel). 2024 Mar;16(5). PMC10931375, F4

General overview of the WNT signaling pathway. The figure represents the WNT signaling pathway in the absence/presence of the WNT ligand. The absence of the WNT ligand causes the degradation of β-catenin via the destruction complex whereas in the presence of the WNT ligand, β-catenin activates the transcription of the WNT target genes

Candidate Homo sapiens genes, from OCR of the figure and alias matching: FZD1, FZD10, FZD2, FZD3, FZD4, FZD5, FZD6, FZD7, FZD8, FZD9, LRP5, DVL1, DVL1P1, DVL2, DVL3, WNT1, WNT2, WNT2B, WNT3, WNT3A, WNT4, WNT6, WNT7A, WNT7B, WNT8A, WNT8B, WNT9A, WNT9B, WNT10A, WNT10B, WNT11, WNT16, WNT5A, WNT5B, AXIN1, AXIN2, CSNK1A1, APC, PROC, GSK3A, GSK3B, CTNNB1, SPINK1, HNF4A
